Pathway figure: Cardioprotective effects of arjunolic acid in LPS-stimulated H9C2 and C2C12 myotubes via the My88-dependent TLR4 signaling pathway
Paper: Cardioprotective effects of arjunolic acid in LPS-stimulated H9C2 and C2C12 myotubes via the My88-dependent TLR4 signaling pathway. Md Mahmudul Hasan, et al. Pharm Biol. 2023;61(1):1135-1151. PMC10375937, F13
Text mining of the figure suggests these Homo sapiens genes: TLR4, MYD88, IRAK4, TRAF6

Caption: The diagram shows the effects of AA on the LPS-induced MyD88-dependent TLR4 signaling pathway in H9C2 myotubes (HCS and WB). the overall effect of AA on the LPS-stimulated MyD88-dependent The TLR4 signaling pathway is shown in the figure. The diagram shows how TLR4-downstream signaling was monitored in H2C9 in response to LPS stimulation using both HCS and WB analysis. HCS was applied to MyD88, NF-κB, p38, and JNK (immunocytochemistry). NF-κB, JNK, TLR4, MyD88, and NF-κB were all exposed to WB (Immunoblotting). Starting from the left, the groups are LPS (1 µg/mL), LPS(1 µg/mL) + PDTC (25 µM), LPS (1 µg/mL) +AA (50, 75 and 100 µM).
